PUT3 (SGD:S000001498)
GO-CAM causal activity model. Organism: Saccharomyces cerevisiae S288C.

Annotated activities:
- PUT3 has DNA-binding transcription activator activity, RNA polymerase II-specific [mutant phenotype: PMID 8846888]
- PUT3 has RNA polymerase II cis-regulatory region sequence-specific DNA binding [direct assay: PMID 8846888]
- PUT3 acts in transcription-dependent tethering of RNA polymerase II gene DNA at nuclear periphery [mutant phenotype: PMID 22579222]
- PUT3 acts in positive regulation of transcription by RNA polymerase II [mutant phenotype: PMID 8846888]
- PUT3 acts in positive regulation of L-proline catabolic process [mutant phenotype: PMID 2689862]
- PUT3 has sequence-specific DNA binding [high throughput direct assay: PMID 19158363]
- PUT3 has zinc ion binding [automatically integrated combinatorial: PMID 30358795]
Other statements:
- PUT3 (located in nucleus) [high throughput direct assay: PMID 26928762]